ATP6V0A4 (Homo sapiens): relations recorded in Comparative Toxicogenomics Database
This database curates links between chemicals and genes. Its gene-to-gene pairs are inferred by rule, often only because both genes are linked to the same chemical, so the cited papers may not show a direct effect.

ATP6V0A4 has its expression controlled by NOG [PMID 27188386].
ATP6V0A4 is affected by 17beta-estradiol [PMID 25321415, 31614463]; CGP 52608 [PMID 28238834]; Resveratrol [PMID 23557933]; aflatoxin B1 [PMID 27153756, 30157460]; aristolochic acid A [PMID 33212167]; benzo[a]pyrene [PMID 27901495, 30157460]; benzo[e]pyrene [PMID 30157460]; cosmetic [PMID 33325755]; dorsomorphin [PMID 27188386]; flame retardant [PMID 33325755]; folic acid [PMID 21867686]; methapyrilene [PMID 30157460]; nickel atom [PMID 24768652, 25583101]; panobinostat [PMID 26272509, 27188386]; perfluorooctanoic acid [PMID 33325755]; phytoestrogen [PMID 33325755]; plasticiser [PMID 33325755]; potassium chromate [PMID 22714537]; propanal [PMID 26079696]; rotenone [PMID 31648047]; sodium arsenite [PMID 29301061]; trichostatin A [PMID 24935251]; tris(2-butoxyethyl) phosphate [PMID 29024780]; valproic acid [PMID 24383497, 26272509, 27188386]; zoledronic acid [PMID 24714768].
ATP6V0A4 is in a complex with RORA.